Pathway figure: IA30-infected pigs fail to induce immune response genes associated with pattern recognition of viruses and cytokine and immune cell responses in the lung
Paper: 2009 Pandemic H1N1 Influenza Virus Causes Disease and Upregulation of Genes Related to Inflammatory and Immune Responses, Cell Death, and Lipid Metabolism in Pigs. Wenjun Ma, et al. J Virol. 2011 Nov;85(22):11626-11637. PMC3209293, F6
Candidate Homo sapiens genes, from OCR of the figure and alias matching: IFNB1, IFIH1, CXCL10, PSME2, PSME1, IRF7, TNFSF13B, GBP2, CCR1, CD40, ICAM1, MYD88, TLR8, JAK3, FCER1G, KLRK1, LCP2, SYK, TYROBP, BTK, BLNK, PIK3AP1, TNF, IGF1R

Caption: IA30-infected pigs fail to induce immune response genes associated with pattern recognition of viruses and cytokine and immune cell responses in the lung. Pigs were infected with a 106 TCID50/pig of IA30, CA09, or Alb09 (see Materials and Methods). Animals from each infection group and a mock group were euthanized at 3 and 5 dpi, total RNA was isolated from lung tissue, and global gene expression was determined by microarray analysis. Network diagram depicts the relationship between immune response genes that show differential expression in response to the Alb09, CA09, and IA30 viruses. Molecules in the network were selected from differentially regulated immune response genes on the basis of their direct interactions with each other, as determined by functional analysis by Ingenuity Pathway Analysis (Ingenuity Systems). Shading of molecules reflects average expression compared with mock infection within each group at 3 dpi. Red indicates that the gene expression is higher than mock values; green indicates that gene expression is lower than mock values. Molecules that changed less than 1.5-fold from mock infection values are shaded in gray.
